alogliptin
Homo sapiens, Comparative Toxicogenomics Database, MeSH C520853

Alogliptin binds to protein:
- DPP4 (PMID 24687332)
